# chaperone CupB4 probable pili assembly chaperone (cupB4, PA4083)

Organism: Pseudomonas aeruginosa PAO1
Location: Unknown
General function: cell wall organization, pilus organization, chaperone-mediated protein folding